Curated chemical-gene interactions, Comparative Toxicogenomics Database
Organism: Homo sapiens

The compound results in decreased activity of protein:
- CA12, CA2 (PMID 21314129)
- CYP17A1, HSD3B2 (PMID 15730543)
- KCNH2 (PMID 15716081)

The compound results in increased activity of protein:
- CYP3A4, NR1I2 (PMID 14636322)

The compound affects the expression of mRNA:
- HLA-A, HLA-DMB (PMID 25811541)

The compound results in increased expression of mRNA:
- CYP3A4 (PMID 14636322)

The compound results in increased expression of protein:
- CYP3A4 (PMID 14636322)

Interactions in context:
- the compound binds to and results in decreased activity of CA1 protein (PMID 17826101)
- the compound binds to and results in decreased activity of CA2 protein (PMID 17826101)
- the compound binds to and results in decreased activity of CA3 protein (PMID 17826101)
- GRIK1 gene SNP affects the susceptibility to the compound (PMID 19331489)
- the compound affects the reaction [SLC47A1 protein results in increased uptake of 1-Methyl-4-phenylpyridinium] (PMID 22419765)
- UGT2B7 gene SNP affects the susceptibility to the compound (PMID 18686368)

Effects on cell and tissue processes:
- the compound results in decreased regulation of blood pressure, in Cardiovascular System (PMID 17363756, 17391164)
- the compound inhibits the reaction [Nicotine results in increased regulation of heart rate], in Heart (PMID 16432681)
- the compound affects xenobiotic metabolic process (PMID 25745819)

Compound: Topiramate (MeSH D000077236)
